RPA190 (SGD:S000005868)
GO-CAM causal activity model. Organism: Saccharomyces cerevisiae S288C.

Annotated activities:
- RPA190 acts in nucleolar large rRNA transcription by RNA polymerase I [genetic interaction: PMID 2023944]
- RPA190 acts in transcription by RNA polymerase I [direct assay: PMID 9837969]
- RPA190 has promoter-specific chromatin binding; input ENO2 [direct assay: PMID 27184763]
- RPA190 has zinc ion binding [automatically integrated combinatorial: PMID 30358795]
Other statements:
- RPA190 (contributes to DNA-directed RNA polymerase activity) [direct assay: PMID 3054507]
- RPA190 (located in nucleolus) [direct assay: PMID 15520468]
- RPA190 (part of RNA polymerase I complex) [direct assay: PMID 9837969]